STAT-3: A Molecular Hub for Signaling Pathways in Gliomas
STAT-3: A Molecular Hub for Signaling Pathways in Gliomas. Emily C. Brantley, et al. Mol Cancer Res. ;6(5):10.1158/1541-7786.MCR-07-2180. PMC3886801, F1

A. Cytokines such as IL-6, or growth factors including EGF and FGF, initiate STAT-3 signal transduction when they bind to their receptors and activate intracellular kinases. JAK proteins or receptor tyrosine kinases recruit inactive STAT-3 monomers and phosphorylate them on tyrosine 705. STAT-3 is also activated directly through interaction with the oncogenic kinases Src and Bcl-Abl. Tyrosine phosphorylated STAT-3 dimerizes and translocates to the nucleus, where STAT-3 transcriptional regulation is further modulated by serine phosphorylation. Active STAT-3 dimers bind to consensus sequences in the promoters of genes that regulate cell growth and anti-apoptotic behavior. B. Multiple STAT-3 endogenous inhibitors attenuate STAT-3 signaling. SOCS-3 inhibits JAK activation and subsequent signal transduction in the cytoplasm, while PIAS3 inhibits STAT-3 DNA binding in the nucleus. Protein tyrosine phosphatases such as SHP-1 and SHP-2 dephosphorylate active STAT-3 complexes.

Candidate Homo sapiens genes, from OCR of the figure and alias matching: EGF, STAT3, SRC, TTN, PIAS3
